Ortholog: renierapurpurin 18,18'-hydroxylase
KEGG ortholog K22895
Symbol: cruH

## Functional classification
  KEGG Orthology (KO) > Not Included in Pathway or Brite > Unclassified: metabolism > Secondary metabolism

## Genes in model organisms
  Synechocystis sp. PCC 6803: cbaB

## Cross-references
  COG: COG4638

## References
  Graham JE and Bryant DA. The Biosynthetic pathway for synechoxanthin, an aromatic carotenoid synthesized by the euryhaline, unicellular cyanobacterium Synechococcus sp. strain PCC 7002. J Bacteriol 190:7966-74 (2008) PMID:18849428
